Insulin pork Drug Metabolism (SMP0127762)

Organism: Homo sapiens
Category: Metabolite Pathway / Metabolic

Proteins:
Insulin (INS, P01308)

Compounds and other labels in the diagram:
Amino acids; Insulin; Protein